# mdv1-miR-M3-5p

Organism: Gallus gallus
Source: miRTarBase
Content: experimentally tested microRNA to target interactions; genes are those of the organism named

Repressed targets with strong evidence (1):
- SMAD2 (SMAD family member 2): Luciferase reporter assay, Western blot (site uuuuuuauauaagcaaguuuucaa, uuuuuuauauaagcaucucagaca); PMID 20962090
